EC 1.14.19.82: tryptophan 5-brominase (NADPH)

Reaction catalysed:
- bromide + L-tryptophan + NADPH + O2 + 2 H(+) = 5-bromo-L-tryptophan + NADP(+) + 2 H2O
Comments:
- Contains FAD.
- The enzyme was isolated from the cyanobacteria Nostoc punctiforme and Aetokthonos hydrillicola.
- Unlike most other described tryptophan halogenases, the enzyme is self-sufficient and does not require a flavin reductase (single component halogenase).
- The enzyme from A. hydrillicola also catalyzes a second bromination reaction at the 7 position.
- cf. EC 1.14.19.58.
Class: Oxidoreductases (EC 1.-.-.-) > Acting on paired donors, with incorporation or reduction of molecular oxygen. The oxygen incorporated need not be derived from O2 (EC 1.14.-.-) > With oxidation of a pair of donors resulting in the reduction of molecular oxygen to two molecules of water (EC 1.14.19.-)
Rhea reactions: bromide + L-tryptophan + NADPH + O2 + 2 H(+) = 5-bromo-L-tryptophan + NADP(+) + 2 H2O (RHEA:82463); 5-bromo-L-tryptophan + bromide + NADPH + O2 + 2 H(+) = 5,7-dibromo-L-tryptophan + NADP(+) + 2 H2O (RHEA:82467)
Cofactors recorded on its proteins: FAD (2)

Swiss-Prot proteins (2 in 2 organisms):
- Aetokthonos hydrillicola (strain Thurmond2011): aetF (A0A861B9Z9)
- Nostoc punctiforme (strain NIES-2108): sktB (A0A367RFA3)
